Ortholog: anthranilate phosphoribosyltransferase
KEGG ortholog K00766
Symbol: trpD
EC: 2.4.2.18

## Reactions catalysed
- N-(5-Phospho-D-ribosyl)anthranilate + Diphosphate <=> Anthranilate + 5-Phospho-alpha-D-ribose 1-diphosphate (R01073)

## Pathways
- Phenylalanine, tyrosine and tryptophan biosynthesis (map00400)
- Metabolic pathways (map01100)
- Biosynthesis of secondary metabolites (map01110)
- Biosynthesis of amino acids (map01230)

## Modules
- Tryptophan biosynthesis, chorismate => tryptophan (M00023)

## Functional classification
- Enzymes > 2. Transferases > 2.4  Glycosyltransferases > 2.4.2  Pentosyltransferases > 2.4.2.18  anthranilate phosphoribosyltransferase

## Genes in model organisms
- Saccharomyces cerevisiae (budding yeast): TRP4
- Arabidopsis thaliana (thale cress): TRP1
- Bacillus subtilis subsp. subtilis 168: trpD
- Schizosaccharomyces pombe (fission yeast): trp4
- Oryza sativa japonica (Japanese rice): 4331468
- Mycobacterium tuberculosis H37Rv: trpD
- Pseudomonas aeruginosa PAO1: trpD
- Synechocystis sp. PCC 6803: trpD

## Cross-references
- COG: COG0547
- GO: 0004048

## References
- Rose AB et al. A Phosphoribosylanthranilate Transferase Gene Is Defective in Blue Fluorescent Arabidopsis thaliana Tryptophan Mutants. Plant Physiol 100:582-92 (1992) doi:10.1104/pp.100.2.582
